wnt5a (ZFIN:ZDB-GENE-060328-3)
GO-CAM causal activity model. Organism: Danio rerio.

Annotated activities:
- wnt5a acts causally upstream of or within pronephros development [PMID 25412793]